IGHV4-59: pathway-derived functional interactions
Reactome functional interaction network. Organism: Homo sapiens.

IGHV4-59 acts on [catalysis, same complex, shared input] VAV2, VAV3.
IGHV4-59 acts on [catalysis] C2, C4A, C4B, GAB2, GRAP2, ITK, LAT, LAT2, LCP2, PRKCQ, RAC1, SHC1, TEC.
IGHV4-59 acts on and is acted on by [activation, catalysis, same complex, shared input] C1QA, C1QB, C1QC.
IGHV4-59 acts on and is acted on by [catalysis, same complex, shared input] BLNK, BTK, CD247, CD3G, CD79A, CD79B, FCGR1A, FCGR2A, FCGR3A, GRB2, IGHD, IGHG1, IGHG2, IGHG3, IGHG4, IGHM, IGHV1-2, IGKC, IGKV1-12, IGKV1-16, IGKV1-17, IGKV1-33, IGKV1-39, IGKV1-5, IGKV1D-12, IGKV1D-16, IGKV2-29, IGKV2-30, IGKV2D-28, IGKV2D-30, IGKV2D-40, IGKV3-11, IGKV3-15, IGKV3-20, IGKV3D-20, IGKV4-1, IGKV5-2, IGLC1, IGLC2, IGLC3, IGLC6, IGLC7, IGLV, IGLV1-40, IGLV1-44, IGLV1-47, IGLV1-51, IGLV2-11, IGLV2-14, IGLV2-23, IGLV2-8, IGLV3-1, IGLV3-19, IGLV3-21, IGLV3-25, IGLV3-27, IGLV6-57, IGLV7-43, NCK1, PLCG1, PLCG2, SH3KBP1, SOS1, V1-11, V1-13, V1-16, V1-20, V1-3, V1-5, V1-7, V1-9, V2-11, V2-15, V2-17, V2-19, V2-8, V3-2, V3-3, V3-4, V4-1, V4-2, V4-6, V5-1, V5-4, V5-6, VAV1.
IGHV4-59 acts on and is acted on by [catalysis, shared input] IGHV, IGHV1-46, IGHV1-69, IGHV2-5, IGHV2-70, IGHV3-11, IGHV3-13, IGHV3-23, IGHV3-30, IGHV3-33, IGHV3-48, IGHV3-53, IGHV3-7, IGHV3-9, IGHV4-34, IGHV4-39, IGHV7-81.
IGHV4-59 inhibits (-) and is acted on by [catalysis, inhibition, same complex] LYN.
IGHV4-59 inhibits (-) and is acted on by [catalysis, inhibition] BLK, FYN.
IGHV4-59 is acted on by [activation] CRP.
IGHV4-59 is acted on by [catalysis, inhibition, same complex, shared input] SYK.
IGHV4-59 is acted on by [catalysis] FGR, HCK, SRC, YES1.
IGHV4-59 is functionally linked, without direction, to [same complex, same reaction, shared input] CD22, PTPN6.
IGHV4-59 is functionally linked, without direction, to [same complex, shared input] CRK, DOCK1, ELMO1, ELMO2, FCAMR, FCER1A, FCER1G, FCGR2B, IGLL1, MS4A2, PIK3CA, PIK3CB, PIK3R1, PIK3R2, SERPING1, VPREB1, VPREB3.
IGHV4-59 is functionally linked, without direction, to [same complex] AMBP, C1R, C1S, IGHA1, IGHA2, IGHE, JCHAIN.
IGHV4-59 is functionally linked, without direction, to [shared input] ACTR2, ACTR3, ARPC1A, ARPC1B, ARPC2, ARPC3, ARPC4, ARPC5, MYH2, MYO1C.